# 2-hydroxyethylphosphonate cytidylyltransferase
EC 2.7.7.104
Class: Transferases > Transferring phosphorus-containing groups > Nucleotidyltransferases
Systematic name: CTP:2-hydroxyethylphosphonate cytidylyltransferase
Also called: Fom1

## Reaction
* 2-hydroxyethylphosphonate + CTP = cytidine 5'-{[hydroxy(2-hydroxyethyl)phosphonoyl]phosphate} + diphosphate

## Reactions in KEGG
* 2-Hydroxyethylphosphonate + CTP <=> Cytidine 5'-{[hydroxy(2-hydroxyethyl)phosphonoyl]phosphate} + Diphosphate (R12498)

## Substrates
* 2-hydroxyethylphosphonate; CTP

## Products
* cytidine 5'-{[hydroxy(2-hydroxyethyl)phosphonoyl]phosphate}; diphosphate

## Pathways
* Biosynthesis of various antibiotics (map00998)
* Metabolic pathways (map01100)

## Comment
* The enzyme, isolated from the bacterium Streptomyces wedmorensis, is involved in fosfomycin biosynthesis. The enzyme also is active as EC 5.4.2.9 phosphoenolpyruvate mutase.

## Orthologs
* phosphoenolpyruvate phosphomutase / 2-hydroxyethylphosphonate cytidylyltransferase (fom1, K23999)

## History
* EC 2.7.7.104 created 2020

## References
* Cho SH et al. Fosfomycin Biosynthesis via Transient Cytidylylation of 2-Hydroxyethylphosphonate by the Bifunctional Fom1 Enzyme. ACS Chem Biol 12:2209-2215 (2017) PMID:28727444
